RBM6 (RNA binding motif protein 6)
Signalling relations curated in SPIKE. Organism: Homo sapiens.

- Upstream: ATM regulates (effect not stated) RBM6 by phosphorylation [Matsuoka 2007, PMID 17525332]